Source: MetaCyc pathway diagram

Processes:
1. O2 + NADH + H+ + dibenzofuran => NAD+ + 2,2',3-trihydroxybiphenyl
   catalysed by: dibenzofuran 4,4a-dioxygenase (DxnA2, DxnA1); chlorobenzene dioxygenase (chlorobenzene dioxygenase terminal oxidase small subunit, chlorobenzene dioxygenase terminal oxidase large subunit, chlorobenzene dioxygenase terminal oxidase ferredoxin reductase subunit, chlorobenzene dioxygenase terminal oxidass ferredoxin subunit)
2. O2 + 2,2',3-trihydroxybiphenyl => (2Z,2E)-2-hydroxy-6-oxo-6-(2-hydroxyphenyl)-hexa-2,4-dienoate + H+
   catalysed by: HbpC; DbfB
3. (2Z,2E)-2-hydroxy-6-oxo-6-(2-hydroxyphenyl)-hexa-2,4-dienoate + H2O => salicylate + H+ + (2Z)-2-hydroxypenta-2,4-dienoate
   catalysed by: HbpD; 2-hydroxy-6-oxo-6-phenyl-2,4-hexadienoic acid hydrolase (H2 subunit of 2-hydroxy-6-oxo-6-phenyl-2,4-hexadienoic acid hydrolase, H1 subunit of 2-hydroxy-6-oxo-6-phenyl-2,4-hexadienoic acid hydrolase)

Pathway name: dibenzofuran degradation

Identifier: P662-PWY
